ARHGAP39 (Rho GTPase activating protein 39)
Signalling relations curated in SPIKE. Organism: Homo sapiens.

Upstream: ATM regulates (effect not stated) ARHGAP39 by phosphorylation [Matsuoka 2007, PMID 17525332]